Category: Thyroid tissue
Organism: Homo sapiens
Source: UniProt tissue, tissue

Members (5):
BTNL8, C16orf89, POSTN, SLC5A5, WWTR1